References for The Cell Membrane Permeant Polymer (CMPP) Family (TC 2.B.47)

Goda, T., Y. Imaizumi, H. Hatano, A. Matsumoto, K. Ishihara, and Y. Miyahara. (2019). Translocation Mechanisms of Cell-Penetrating Polymers Identified by Induced Proton Dynamics. Langmuir. [Epub: Ahead of Print]